5,6-dihydrocyclopenta-1,2-dithiole-3-thione
Homo sapiens, Comparative Toxicogenomics Database, MeSH C522589

5,6-dihydrocyclopenta-1,2-dithiole-3-thione results in increased expression of protein:
- GCLC, GCLM, NFE2L2, NQO1 (PMID 19121294)

5,6-dihydrocyclopenta-1,2-dithiole-3-thione results in decreased phosphorylation of protein:
- GCLC, NFE2L2, NQO1 (PMID 22558124)

5,6-dihydrocyclopenta-1,2-dithiole-3-thione affects the localization of protein:
- NFE2L2 (PMID 22558124)

Interactions in context:
- 5,6-dihydrocyclopenta-1,2-dithiole-3-thione promotes the reaction [NFE2L2 protein binds to KEAP1 protein] (PMID 22558124)
- 5,6-dihydrocyclopenta-1,2-dithiole-3-thione results in increased expression of and results in decreased degradation of NFE2L2 protein (PMID 22558124)
